Automatic matches of the figure's words to Homo sapiens gene names (unchecked): PFKM, PFKL, PFKFB4, ALDOA, ALDOC, ALDOB, PGM1, PKM, LDHB, LDHA, CKM, PC, PFKFB2, ENO1, GPT2

Caption: HFpEF Results in the Transcriptional and Metabolic Down-Regulation of Pathways Central to Energy MetabolismPathway maps of the transcriptional and metabolic alterations in ZSF1-lean vs WKY and ZSF1-obese vs ZSF1-lean rats in energy generating pathways, specifically (A) aerobic glycolysis, (B) fatty acid oxidation, (C) and the Krebs cycle. Additional pathways indicated in boxes provide an objective summary of the transcriptional and metabolic increase or decrease observed. Genes and metabolites significantly increased or decreased in expression or abundance (FCs ≥2.0 (RNAseq) and ≥1.25 (metabolomics); FDR ≤0.05) are as indicated. Abbreviations as in Figures 1 and 2
Paper: Integrated Systems Biology Identifies Disruptions in Mitochondrial Function and Metabolism as Key Contributors to HFpEF. Andrew A. Gibb, et al. JACC Basic Transl Sci. 2025 Sep;10(9). PMC12390939, F5
Pathway figure: Integrated Systems Biology Identifies Disruptions in Mitochondrial Function and Metabolism as Key Contributors to HFpEF
